Organism: Homo sapiens
Source: CORUM
Cell line: in vitro
Purification: gst pull down
Reference: PMID 14625289

Subunits (2):
- NR3C1 (nuclear receptor subfamily 3 group C member 1): Glucocorticoid receptor
- SORBS3 (sorbin and SH3 domain containing 3): Vinexin

Complex: NR3C1-SORBS3 complex
A focal adhesion protein, vinexin alpha, has been identified as a vinculin-binding protein that plays a key role in cell spreading and cytoskeletal organization. The glucocorticoid receptor (GR) binds to vinexin, and the ligand (dexamethasone)-induced transactivation function of the GR is stimulated by vinexin. Interaction between vinexin alpha and GR was not affected by the presence of dexamethasone.
Synonyms: GR-vinexin alpha complex
Functions: nucleus; positive regulation of DNA-templated transcription; cellular response to glucocorticoid stimulus
Drugs: Using luciferase reporter gene experiments in COS-7 cells, it was shown that dexamethasone increases the activity of the NR3C1-SORBS3 complex (PMID: 14625289).
